RPL11: pathway-derived functional interactions
Reactome functional interaction network. Organism: Homo sapiens.

RPL11 acts on [catalysis, same complex, shared input] EEF1A1.
RPL11 acts on [catalysis] EIF2S1, EIF2S2, EIF2S3.
RPL11 acts on and is acted on by [catalysis, same complex, shared input] FAU, RPL10, RPL10A, RPL12, RPL13, RPL13A, RPL14, RPL15, RPL17, RPL18, RPL18A, RPL19, RPL21, RPL22, RPL23, RPL23A, RPL24, RPL26, RPL27, RPL27A, RPL28, RPL29, RPL3, RPL30, RPL31, RPL32, RPL34, RPL35, RPL35A, RPL36, RPL36A, RPL37, RPL37A, RPL38, RPL39, RPL4, RPL41, RPL5, RPL6, RPL7, RPL7A, RPL8, RPL9, RPLP0, RPLP1, RPLP2, RPS10, RPS11, RPS12, RPS13, RPS14, RPS15, RPS15A, RPS16, RPS17, RPS18, RPS19, RPS2, RPS20, RPS21, RPS23, RPS24, RPS25, RPS26, RPS27, RPS27A, RPS28, RPS29, RPS3, RPS3A, RPS4X, RPS4Y1, RPS5, RPS6, RPS7, RPS8, RPS9, RPSA, UBA52.
RPL11 inhibits (-) and is acted on by [activation, inhibition] ACTL6A, CREBBP, EP300, KAT5, RUVBL1, RUVBL2, TRRAP.
RPL11 is acted on by [activation, same complex, shared input] MAX, MYC.
RPL11 is acted on by [activation] DNAJC3, GRSF1.
RPL11 is acted on by [catalysis, same complex, shared input] SECISBP2.
RPL11 is acted on by [catalysis] SEC11A, SEC11C, SPCS1, SPCS2, SPCS3.
RPL11 is acted on by [expression control] TAF1.
RPL11 is functionally linked, without direction, to [same complex, shared input] CASC3, DDOST, EEFSEC, EIF4A3, EIF4G1, EIF5B, ETF1, GSPT1, GSPT2, IMPACT, MAGOH, MAGOHB, MDM2, NCBP1, NCBP2, PABPC1, PPP2CA, PPP2R1A, PPP2R2A, RBM8A, RNPS1, RPN1, RPN2, SEC61B, SEC61G, SMG1, SMG5, SMG6, SMG7, SMG8, SMG9, SRP14, SRP19, SRP54, SRP68, SRP72, SRP9, SRPRA, SRPRB, SSR1, SSR2, SSR3, SSR4, TRAM1, UPF1, UPF2, UPF3A, UPF3B.
RPL11 is functionally linked, without direction, to [same complex] EIF2AK4, GCN1.
RPL11 is functionally linked, without direction, to [shared input] DCP1A, EEF2, EIF1AX, PNRC2.